Reaction catalysed:
- 1-deoxypentalenate + 2-oxoglutarate + O2 = 1-deoxy-11beta-hydroxypentalenate + succinate + CO2
Rhea reactions: 1-deoxypentalenate + 2-oxoglutarate + O2 = 1-deoxy-11beta-hydroxypentalenate + succinate + CO2 (RHEA:34619)
Cofactors recorded on its proteins: Fe cation (3), L-ascorbate (3)
Pathways recorded on its proteins:
- Antibiotic biosynthesis; pentalenolactone biosynthesis (2)
- Antibiotic biosynthesis; neopentalenolactone biosynthesis (1)

Swiss-Prot proteins (3 in 3 organisms):
- Streptomyces arenae: pntH (E3VWI4)
- Streptomyces avermitilis (strain ATCC 31267 / DSM 46492 / JCM 5070 / NBRC 14893 / NCIMB 12804 / NRRL 8165 / MA-4680): ptlH (Q82IZ1)
- Streptomyces exfoliatus (Streptomyces hydrogenans): penH (E3VWK0)

This is EC 1.14.11.35, 1-deoxypentalenic acid 11beta-hydroxylase.
Class: Oxidoreductases (EC 1.-.-.-) > Acting on paired donors, with incorporation or reduction of molecular oxygen. The oxygen incorporated need not be derived from O2 (EC 1.14.-.-) > With 2-oxoglutarate as one donor, and incorporation of one atom each of oxygen into both donors (EC 1.14.11.-)
Comments:
- Isolated from the bacterium Streptomyces avermitilis.
- Part of the pathway for pentalenolactone biosynthesis.
